RDH11, retinol dehydrogenase 11 (all-trans/9-cis/11-cis) (Macaca mulatta)
============================================================

Lipid-related gene in the LIPID MAPS Proteome Database (LMP014763). Gene ID 711195. UniProt F7C225.

Alternate names: retinol dehydrogenase 11;
Map Location: chromosome:7
Similarity: Belongs to the short-chain dehydrogenases/reductases (SDR) family.
KEGG pathways: Metabolic pathways; Retinol metabolism
GO function: oxidoreductase activity (IEA)
Domains: Glucose/ribitol dehydrogenase; NAD(P)-binding domain; Short-chain dehydrogenase/reductase SDR